MC1568
organism not stated, Comparative Toxicogenomics Database, MeSH C577554

Interactions in context:
- MC1568 inhibits the reaction [IL1B protein results in increased expression of MMP9 mRNA] (PMID 24429678)
- MC1568 inhibits the reaction [IL1B protein results in increased expression of MMP9 protein] (PMID 24429678)

Effects on cell and tissue processes:
- MC1568 affects negative regulation of histone deacetylase activity (PMID 23463510)
